EC 3.2.1.174: rhamnogalacturonan rhamnohydrolase (BRENDA)
Reaction: Exohydrolysis of the alpha-L-Rha-(1->4)-alpha-D-GalA bond in rhamnogalacturonan oligosaccharides with initial inversion of configuration releasing beta-L-rhamnose from the non-reducing end of rhamnogalacturonan oligosaccharides.
Class: Hydrolases > Glycosylases > Glycosidases, i.e. enzymes that hydrolyse O- and S-glycosyl compounds
Synonyms: RG alpha-L-rhamnopyranohydrolase, RG-rhamnohydrolase

Mutter, M.; Beldman, G.; Schols, H.A.; Voragen, A.G. Rhamnogalacturonan alpha-L-rhamnopyranohydrolase. A novel enzyme specific for the terminal nonreducing rhamnosyl unit in rhamnogalacturonan regions of pectin (1994), Plant Physiol., 106, 241-250.
Organisms: Aspergillus aculeatus
Substrates and products: rhamnogalacturonan I oligosaccharides with D-galacturonic acid at the reducing end and L-rhamnopyranose at the nonreducing end + H2O -> beta-L-rhamnopyranose + shortened rhamnogalacturonan I oligosaccharides with beta-D-galacturonic acid at the reducing end and at the nonreducing end (alpha-L-Rha-(1->4)-[alpha-D-GalA-(1->2)-alpha-L-Rha]n-(1->4)-alpha-D-GalA. The enzyme is hindered when the terminal Rha residue is substituted at the 4-position by a beta-D-galactose. No particular preference of the enzyme for low or high molecular mass rhamnogalacturonan fragments)
Inhibitors (-): Sodium acetate (0.1 M slowly inactivates the enzyme: at 0.5 M 33% residual activity, at 1.1 M 10% residual activity)
Subunits: x * 84000, SDS-PAGE
Molecular weight: 84000 Da (x * 84000, SDS-PAGE)
pH optimum: 4 (McIlvaine buffer)
Temperature optimum: 60 °C (sodium acetate buffer)
pH stability: 3-8 (stable)
Thermal stability: 60 °C (stable for 1 h up to temperatures of 60°C in 50 mM sodium acetate buffer (pH 5))
Names used: RG alpha-L-rhamnopyranohydrolase; RG-rhamnohydrolase

Pitson, S.M.; Mutter, M.; van den Broek, L.A.; Voragen, A.G.; Beldman, G. Stereochemical course of hydrolysis catalysed by alpha-L-rhamnosyl and alpha-D-galacturonosyl hydrolases from Aspergillus aculeatus (1998), Biochem. Biophys. Res. Commun., 242, 552-559.
Organisms: Aspergillus aculeatus
Substrates and products: rhamnogalacturonan I oligosaccharides with L-rhamnopyranose at the nonreducing end + H2O -> beta-L-rhamnopyranose + shortened rhamnogalacturonan I oligosaccharides with beta-D-galacturonic acid at the nonreducing end (alpha-L-Rha-(1->4)-[alpha-D-GalA-(1->2)-alpha-L-Rha]n-(1->4)-alpha-D-GalA. The enzyme acts with inversion of configaration releasing beta-L-rhamnose from the non-reducing end of rhamnogalacturonan oligosaccharides)
Names used: RG-rhamnohydrolase

Matsumoto, S.; Yamada, H.; Kunishige, Y.; Takenaka, S.; Nakazawa, M.; Ueda, M.; Sakamoto, T. Identification of a novel Penicillium chrysogenum rhamnogalacturonan rhamnohydrolase and the first report of a rhamnogalacturonan rhamnohydrolase gene (2017), Enzyme Microb. Technol., 98, 76-85 .
Organisms: Penicillium chrysogenum, Penicillium chrysogenum 31B
Protein: A0A110AZ24 (i.e. Penicillium notatum) [Penicillium chrysogenum, Penicillium chrysogenum 31B]
Substrates and products: enzyme PcRGRH78A specifically hydrolyzes rhamnogalacturonan oligosaccharides that contain rhamnose at their nonreducing ends, releasing the L-rhamnose, but it has no activity toward naringin, hesperidin,or rutin. When galactosyl rhamnogalacturonan oligosaccharides are used as substrate, PcRGRH78A releases Rha in 3.5fold greater amounts in the presence of beta-galactosidase than in its absence, indicating that PcRGRH78A preferentially acts on Rha residues without the galactose moietyat nonreducing ends [Penicillium chrysogenum, Penicillium chrysogenum 31B]; rhamnogalacturonan oligosaccharide + H2O -> L-rhamnose + ? (two oligosaccharides, RG4 (Rha-GalA-Rha-GalA: RG4) and the RG hexasaccharide (Rha-GalA-Rha-GalA-Rha-GalA: RG6), prepared from potato rhamnogalacturonan I) [Penicillium chrysogenum, Penicillium chrysogenum 31B]
Metals and ions: Ba2+, Ca2+, Cd2+, Co2+, Fe2+, K+, Mn2+, Na+, Ni2+, and Zn2+ have no significant effect on the enzyme activity [Penicillium chrysogenum]
Activators (+): EDTA has no significant effect on enzyme activity [Penicillium chrysogenum]
Inhibitors (-): Ag+ [Penicillium chrysogenum]; Cu2+ [Penicillium chrysogenum]; Fe3+ [Penicillium chrysogenum]; Hg2+ [Penicillium chrysogenum]; L-rhamnose (50% inhibition at 50 mM) [Penicillium chrysogenum]; EDTA has no significant effect on enzyme activity [Penicillium chrysogenum]
Specific activity: 39.6 µmol/min/mg (purified recombinant enzyme, pH 5.0, 37°C) [Penicillium chrysogenum]
Function: evolution (the enzyme belongs to the glycoside hydrolase family 78, GH78, group 3. Enzyme PcRGRH78A contains a bacterial alpha-L-rhamnosidase (PF05592) domain, but shows no activity with rhamnogalacturonan oligosaccharides) [Penicillium chrysogenum]
Localisation: extracellular [Penicillium chrysogenum]
Post-translational modification: glycoprotein (the native extracellular enzyme is N-linked glycosylated, deglycosylation with endoglycosidase H. Fifteen asparagine residues in PcR-GRH78A are identified as possible N-glycosylation sites) [Penicillium chrysogenum]
Subunits: monomer (1 * 82000, glycosylated enzyme, SDS-PAGE, 1 * 67000, deglycosylated enzyme, SDS-PAGE, 1 * 101000, recombinant enzyme, SDS-PAGE) [Penicillium chrysogenum]; peptide mapping [Penicillium chrysogenum]
Molecular weight: 96000 Da (recombinant enzyme, gel filtration) [Penicillium chrysogenum]
pH optimum: 5 (assay at) [Penicillium chrysogenum]
Temperature optimum: 37 °C (assay at) [Penicillium chrysogenum]
Cloning: gene Pcrgrh78A, DNA and amino acid sequence determination and analysis, phylogenetic analysis, recombinant overexpression in Aspergillus oryzae strain niaD300, subcloning in Escherichia coli strain DH5alpha [Penicillium chrysogenum]
Purification: native extracellular enzyme from Penicillium chrysogenum strain 31B and recombinant enzyme expressed in Aspergillus oryzae strain niaD300 both about 10fold by ultrafiltration, ammonium sulfate fractionation, anion exchange chromatography, and two different steps of hydrophobic interaction chromatography, followed by dialysis and gel filtration [Penicillium chrysogenum]
Names used: alpha-L-rhamnosidase [Penicillium chrysogenum]; PcRGRH78A [Penicillium chrysogenum]; RG rhamnohydrolase [Penicillium chrysogenum]; RGRH [Penicillium chrysogenum]

Silva, I.R.; Jers, C.; Meyer, A.S.; Mikkelsen, J.D. Rhamnogalacturonan I modifying enzymes an update (2016), New Biotechnol., 33, 41-54 .
Organisms: Aspergillus aculeatus
Reaction and mechanism: Exohydrolysis of the alpha-L-Rha-(1->4)-alpha-D-GalA bond in rhamnogalacturonan oligosaccharides with initial inversion of configuration releasing beta-L-rhamnose from the non-reducing end of rhamnogalacturonan oligosaccharides (mode of action and site of action, overview)
Natural substrates and products: rhamnogalacturonan I + H2O -> beta-L-rhamnose + ? (RGI, degrading enzymes are active on the RGI backbone of pectin and are thus strictly specific for cleaving bonds in the repetitive [(1->2)-alpha-L-Rhap-(1->4)-alpha-D-GalpA-(1->2)] structure)
Substrates and products: degalactosylated MHR-S + H2O -> beta-L-rhamnose + ? (degalactosylated saponified modified hairy regions of xylogalacturonan, from apple pectin, residue remaining after enzymatic liquefaction of pectin, galactosyl residues removed. The activity increases 78% when tested with MHR-S without galactose substitutions, and in essence the activity of this enzyme is thus hindered by galactose substitutions); MHR + H2O -> beta-L-rhamnose + ? (i.e. modified hairy regions of xylogalacturonan, from apple pectin, residue remaining after enzymatic liquefaction of pectin, the enzyme is active towards MHR-S as well as unsaponified MHR); MHR-S + H2O -> beta-L-rhamnose + ? (i.e. saponified modified hairy regions of xylogalacturonan, from apple pectin, residue remaining after enzymatic liquefaction of pectin, the enzyme is active towards MHR-S as well as unsaponified MHR); RGRH exo-enzyme catalyses the cleavage of the alpha-(1->4) glycosidic bonds between L-Rhap and D-GalpA in the non-reducing terminus, releasing single beta-L-Rhap. Enzyme RGRH requires Rhap at the non-reducing end for action; rhamnogalacturonan I + H2O -> L-rhamnose + ? (Aspergillus aculeatus RGRH is active on the nonreducing end Rhap-linkage in RGI fragments)
Specific activity: 12.9 µmol/min/mg (substrate MHR-S, pH 5.0, 60°C); 57.6 µmol/min/mg (substrate degalactosylated MHR-S, pH 5.0, 60°C)
Function: evolution (phylogenetic and structural traits of RGI hydrolases, overview. The enzyme belongs to the glycosyl hydrolase family 28, GH28)
Subunits: x * 84000
pH optimum: 4
Temperature optimum: 60 °C
pI: 4.9-5.4
pH stability: 3-5 (stable at, unstable below and above that range)
Thermal stability: 60 °C (pH 5.0, 1 h, stable)
Cloning: phylogenetic analysis
Names used: RGI exo-hydrolase; RGI hydrolase; RGI rhamnohydrolase; RGRH